Relations of Homo sapiens acyl-carrier protein in Recon X, through Pathway Commons
The pairs below are inferred automatically from reactions and complexes. Any citations are for those, not for the pair itself.

acyl-carrier protein is produced from apo-[acyl-carrier protein] [PMID 5553404, 5671058]; pantetheine 4'-phosphate(2-) [PMID 5553404, 5671058].